L-histidine biosynthesis in Solibacter usitatus (strain Ellin6076)

Class: Amino-acid biosynthesis

Sub-pathway: L-histidine from 5-phospho-alpha-D-ribose 1-diphosphate
Step 1 of 9: ATP phosphoribosyltransferase, gene hisG (Acid_3856), UniProt Q01ZU0, EC 2.4.2.17
  1-(5-phospho-beta-D-ribosyl)-ATP + diphosphate = 5-phospho-alpha-D-ribose 1-diphosphate + ATP [RHEA:18473]
  Cofactors: Mg(2+)
  Regulation: Feedback inhibited by histidine.
  Location: Cytoplasm
  Evidence for the pathway: by sequence model
Step 3 of 9: Phosphoribosyl-AMP cyclohydrolase, gene hisI (Acid_3857), UniProt Q01ZT9, EC 3.5.4.19
  1-(5-phospho-beta-D-ribosyl)-5'-AMP + H2O = 1-(5-phospho-beta-D-ribosyl)-5-[(5-phospho-beta-D-ribosylamino)methylideneamino]imidazole-4-carboxamide [RHEA:20049]
  Cofactors: Mg(2+), Zn(2+)
  Location: Cytoplasm
  Evidence for the pathway: by sequence model
Step 5 of 9: Imidazole glycerol phosphate synthase subunit HisF, gene hisF (Acid_3850), UniProt Q01ZU6, EC 4.3.2.10
  5-[(5-phospho-1-deoxy-D-ribulos-1-ylimino)methylamino]-1-(5-phospho-beta-D-ribosyl)imidazole-4-carboxamide + L-glutamine = D-erythro-1-(imidazol-4-yl)glycerol 3-phosphate + 5-amino-1-(5-phospho-beta-D-ribosyl)imidazole-4-carboxamide + L-glutamate + H(+) [RHEA:24793]
  Location: Cytoplasm
  Function: IGPS catalyzes the conversion of PRFAR and glutamine to IGP, AICAR and glutamate. The HisF subunit catalyzes the cyclization activity that produces IGP and AICAR from PRFAR using the ammonia provided by the HisH subunit.
  Evidence for the pathway: by sequence model
Step 6 of 9: Imidazoleglycerol-phosphate dehydratase, gene hisB (Acid_3852), UniProt Q01ZU4, EC 4.2.1.19
  D-erythro-1-(imidazol-4-yl)glycerol 3-phosphate = 3-(imidazol-4-yl)-2-oxopropyl phosphate + H2O [RHEA:11040]
  Location: Cytoplasm
  Evidence for the pathway: by sequence model
